Reaction: (23S)-23,25,26-trihydroxycalciol (MNXM1105787) + O2 (MNXM735438) = 25-hydroxyvitamin D3-26,23-lactol (MNXM729363) + H2O2 (MNXM732620)
Mass and charge balanced.

The same reaction in each source database:
- BiGG: Hydrogen peroxide + 25-hydroxyvitamin D3-26,23-lactol = O2 O2 + 23S,25,26-trihydroxyvitamin D3
- VMH: O2 + 23S,25,26-trihydroxyvitamin D3 => Hydrogen peroxide + 25-hydroxyvitamin D3-26,23-lactol

Names: RE1310

Source identifiers: BiGG RE1310C, BiGG RE1310M, VMH RE1310C, VMH RE1310M
MetaNetX MNXR103508
